SynGO synapse annotation of Arfgef2
GO-CAM causal activity model. Organism: Rattus norvegicus.
Rationale: Fig.7: "Subcellular distribution of BIG2 in neurons by EM immunocyto-chemistry" - "BIG2 immunolabeling is also locali zed in the postsynapticcytoplasm (f), associated with microtubules (arrowheads), near thepostsynaptic density." Fig.8: "Synaptic distribution of BI G 2 in neurons by EM immunocyto-chemistry" - "Pre-embedding EM immunoperoxidase labelingwith anti-BIG2 shows immunolabeling at the postsynaptic density(arrows) and dendritic cytoplasm of an asymmetric type I synapse on adendritic spine (a) and of a symmetric type II synapse on a dendriticshaft (b)" - "Double labe-ling experiments show that BIG2 immunolabeling (arrows , 12 nmdiameter gold particles in f and 18 nm in g and h) is also localizedpresynaptically at GABAergic synapses identified not only by thesymmetric synapse morphology but also by the presence of GABA inthe presynaptic terminal (f, arrowheads, 18 nm gold particles) orGABAARs in the postsynaptic membrane (b 2/3, g and h, arrowheads,10 nm diameter gold particles). ". Experimental description: - "For Fig. 7(a) and Fig. 8(a and b) 34-day-old male Sprague-Dawley rats were anesthetized..."

Annotated activities:
1. activity of Arfgef2 [electron microscopy, immunodetection assay: PMID 15198677]
   occurs in: postsynapse (part of GABA-ergic synapse (part of hippocampal formation)) [PMID 15198677]
2. activity of Arfgef2 [electron microscopy, immunodetection assay: PMID 15198677]
   occurs in: postsynapse (part of glutamatergic synapse (part of hippocampal formation)) [PMID 15198677]

Gene products: Arfgef2